Lipoprotein biosynthesis (N-acyl transfer) in Sinorhizobium fredii (strain NBRC 101917 / NGR234)

Class: Protein modification

Member: Apolipoprotein N-acyltransferase, gene lnt (NGR_c00460), UniProt C3MF13, EC 2.3.1.269
  N-terminal S-1,2-diacyl-sn-glyceryl-L-cysteinyl-[lipoprotein] + a glycerophospholipid = N-acyl-S-1,2-diacyl-sn-glyceryl-L-cysteinyl-[lipoprotein] + a 2-acyl-sn-glycero-3-phospholipid + H(+) [RHEA:48228]
  Location: Cell inner membrane; Multi-pass membrane protein
  Evidence for the pathway: by sequence model
